Targeting multiple pathways in drug-resistant cells
Dysregulated Signalling Pathways Driving Anticancer Drug Resistance. Nauf Bou Antoun, et al. Int J Mol Sci. 2023 Aug;24(15). PMC10418675, F4

Targeting multiple pathways in drug-resistant cells. The impact of many therapies on signalling in drug-resistant cells is depicted in this picture. (A) When targeting a single signalling pathway, such as PGFR signalling, cancer cells become resistant to PDGFR inhibitors (such as CHMFL-PDGFR-159) by activating compensatory signalling pathways of alternative RTKs (e.g., FGFR or VEGFR) leading to cell survival and migration. (B) However, resistance and signalling reactivation can be overcome by combination therapy and multi-target kinase inhibitors that target multiple signalling pathways leading to effective inhibition of cancer progression and drug resistance. Created with BioRender.com

Possible Homo sapiens genes, matched automatically to the figure's text: TKTL1, STIP1, FGFR1, FGFR2, FGFR3, FGFR4, FGFRL1, PDGFRB, PDGFRA, KDR, FLT1, FLT4, SMN1, PIK3CA, PIK3CB, PIK3CD, PIK3CG, PIK3R3, PIK3R4, PIK3R5, PIK3R6, PIK3R1, PIK3R2, PDK1, PDPK1, AKT1, AKT2, AKT3, KRAS, HRAS, NRAS, JAK1, JAK2, JAK3, TYK2, SOAT1, STAT1, STAT2, STAT3, STAT4, STAT6, STAT5A, STAT5B
